A KEGG ortholog group

[Functional classification]
  KEGG Orthology (KO) > Brite Hierarchies > Protein families: genetic information processing > Chromosome and associated proteins
  Chromosome and associated proteins > Eukaryotic type > Centrosome formation proteins > Centriole proteins
  Chromosome and associated proteins > Eukaryotic type > Centrosome formation proteins > Centrosome duplication proteins > Centriole replication proteins

The ortholog described above: spindle assembly abnormal protein 4
KEGG ortholog K16485
Symbol: SAS-4

[Genes in model organisms]
  Caenorhabditis elegans (nematode): sas-4

[References]
  Leidel S and Gonczy P. SAS-4 is essential for centrosome duplication in C elegans and is recruited to daughter centrioles once per cell cycle. Dev Cell 4:431-9 (2003) PMID:12636923
